FAR1 (SGD:S000003693)
GO-CAM causal activity model. Organism: Saccharomyces cerevisiae S288C.

Annotated activities:
- FAR1 has cyclin-dependent protein serine/threonine kinase inhibitor activity [PMID 8066461]
- FAR1 acts in maintenance of protein location in nucleus (input CDC24) [PMID 10655592]
- FAR1 acts in mitotic cell cycle G1 arrest in response to pheromone [PMID 2147873]
- FAR1 acts in chemotropism (part of response to pheromone triggering conjugation with cellular fusion) [PMID 10087263]
- FAR1 has zinc ion binding [PMID 30358795]
Other statements:
- FAR1 (located in cytoplasm) [PMID 9822386]
- FAR1 (located in mating projection tip) [PMID 14988725]
- FAR1 (located in nucleus) [PMID 22842922]
- FAR1 (part of Cdc24p-Far1p-Gbetagamma complex) [PMID 10087263]